MNXR130150: streptopain

Reaction: AG-3-nitrotyrosine (MNXM162303) + 2-Aminobenzoyl-PIK (MNXM165819) = 2-Aminobenzoyl-PIKAG-3-nitrotyrosine (MNXM165820) + H2O (WATER)
Not balanced or not checked.
Compounds:
- AG-3-nitrotyrosine (MNXM162303; sabiorkM:26027)
- 2-Aminobenzoyl-PIK (MNXM165819; sabiorkM:26067)
- 2-Aminobenzoyl-PIKAG-3-nitrotyrosine (MNXM165820; sabiorkM:26068)
- H2O (WATER; mnx:WATER), H2O, charge 0, SMILES [H]O[H]
EC numbers: 3.4.22.10 (streptopain)

The same reaction in each source database:
- SABIO-RK 10913: H2O + 2-Aminobenzoyl-PIKAG-3-nitrotyrosine = AG-3-nitrotyrosine + 2-Aminobenzoyl-PIK
